9,11-dihydroxy-4-methyldotriacontan-3-one (cpd32615) in ModelSEED biochemistry

formula C33H66O3, charge 0, mass 510.883; SMILES CCCCCCCCCCCCCCCCCCCCC[C@@H](O)C[C@H](O)CCCC[C@H](C)C(=O)CC; InChIKey LSASFXRIJLRCGG-DCMFLLSESA-N

Synonyms: C33-phthiodiolone A

MetaCyc CPD-18629

Formed in:
- NADP + 4-methyldotriacontane-3,9,11-triol <=> NADPH + H+ + 9,11-dihydroxy-4-methyldotriacontan-3-one (rxn46609)
- NADPH + H+ + (4E)-9,11-dihydroxy-4-methyldotriacont-4-en-3-one => NADP + 9,11-dihydroxy-4-methyldotriacontan-3-one (rxn48184)